Organism: Homo sapiens
EC: 1.1.99.-

Function:
Catalyzes the oxidation of D-2-hydroxyglutarate to alpha-ketoglutarate.

Reactions catalysed:
Oxoglutaric acid + NADH => NAD + D-2-Hydroxyglutaric acid

Enzyme or complex: D-2-hydroxyglutarate dehydrogenase, mitochondrial (D2HGDH, UniProt Q8N465)